PRKCD-AKT-MTOR-ULK1 signaling pathway for autophagy suppression in cisplatin nephrotoxicity
PRKCD/PKCδ contributes to nephrotoxicity during cisplatin chemotherapy by suppressing autophagy. Dongshan Zhang, et al. Autophagy. 2017;13(3):631-632. PMC5361607, F1

PRKCD-AKT-MTOR-ULK1 signaling pathway for autophagy suppression in cisplatin nephrotoxicity. Upon cisplatin treatment, PRKCD is phosphorylated and activated by SRC family kinases and AKT is phosphorylated at Thr308 by PDPK1, promoting PRKCD binding and phosphorylation of AKT at Ser473 and full activation of AKT. AKT then activate MTOR to repress ULK1 and associated autophagy, leading to apoptosis.

Possible Homo sapiens genes, matched automatically to the figure's text: SRC, PRKCD, PDPK1, MTOR, ULK1
